Pathway figure: Prognostic and Therapeutic Potential of DNA Damage Repair Pathway Alterations and Homologous Recombination Deficiency in Lung Cancer
Paper: The Prognostic and Therapeutic Potential of DNA Damage Repair Pathway Alterations and Homologous Recombination Deficiency in Lung Cancer. Karam Khaddour, et al. Cancers (Basel). 2022 Nov;14(21):5305. PMC9654807, F1
Text mining of the figure suggests these Homo sapiens genes: PARP1, XPC, RAD23B, ATM, ATR, PALB2, BRCA1, BRCA2, RAD51

Caption: Summary of the six main mechanisms responsible for the DDR. (A) Mismatch repair: At the beginning of the process of the mismatch repair, mispaired bases are recognized by the sliding clamp MutSα homolog (MSH2:MSH6). Subsequently, the MLH1:PMS2complex is recruited for the incision, followed by the excision of the damage by exonuclease-1, resulting in a gap, which is then filled by Polδ and DNA ligase I. (B) BER: This pathway is responsible for the removal of small covalent modifications. These lesions are recognized by one of the specific DNA glycosylases and then hydrolyzed by AP-endonuclease (APE). PARP1 is recruited by nicked DNA due to APE1 and aid in DNA repair. If a single nucleotide is damaged, then the shortpatch BER pathway repairs it. The long-patch BER pathway is responsible for the repair of a lesion of at least two nucleotides. (C) Homologous recombination: This pathway is involved in the repair of the double-strand breaks and is carried out in late S and G2 phases when the homologous sister chromatid can be used as a template. In this process, ATM facilitates the activity of MRN complex at the site of DNA damage. The MRN complex then resects DNA from the dsDNA break site and the DNA strand is digested. As a result, single-stranded DNA is produced and RPA binds to it. BRCA1 and BRCA2 proteins (linked by PALB2 protein) control Rad51 that facilitates the search for a homologous DNA sequence and the formation of a D-loop. DNA polymerase eta finishes this process. (D) NHEJ: This pathway is involved in DSB repair but does not require a homologous template. Two free DNA ends are bound by Ku70/Ku80 heterodimer, DNA-PK is then utilized, and an active catalytic complex is formed. Subsequently, artemis endonuclease is also recruited for the endonucleolytic cleavage, then the Ligase IV/XRCC4 complex ligates DNA ends. A sub-pathway of NHEJ, which is an alternative end-joining, utilizes the Pol θ, PARP1 and MRN complex for DNA repair. (E) NER: This pathway is divided into two sub-pathways based on the DNA damage recognition step. Global genome nucleotide excision repair (GG-NER) detects and eliminates bulky DNA excisions throughout the genome, including non-transcribed regions and silent chromatin. In this pathway, XPC-RAD23B complex recognizes DNA lesions and recruits downstream factors. Transcription-coupled NER (TC-NER) operates when a transcribed DNA strand is damaged, limiting transcription activity. TC-NER is triggered by RNAPIIo-bound Cockayne Syndrome Group B (CSB) protein, which recruits CSA via the CSA-interaction motif (CIM). Once recruited, CSA facilitates UVSSA’s association with stalled RNA Pol II (RNA P IIo). UVSSA is the key factor that recruits the TFIIH complex in response to CSB and CSA. TC-NER and GG-NER use the same mechanism after detecting damage. The TFIIH complex unwinds the DNA helix to obtain access to the pre-incision complex (XP family), allowing for RPA to be recruited. The damaged DNA is then excised, aided by XPG and the endonucleases excision repair cross-complementing enzyme group 1 (CPF-ERCC1). Then, the DNA gap is refilled by PCNA and RPC, followed by backbone repair via DNA ligase I. (F) Direct repair: The presence of the alkyl group at the O6 position of guanine causes G:C to A:T transitions. The direct repair functions through the removal of the alkyl group at the site of lesion by the enzyme O6-methylguanine DNA methyltransferase (MGMT), thus restoring the proper nucleotide.
